Compound: Echinenone
KEGG compound C08592
Also called: beta,beta-Caroten-4-one

[Properties]
Formula: C40H54O
Exact mass: 550.4175
Mol weight: 550.85

[Reactions]
beta-Carotene + 2 Reduced acceptor + 2 Oxygen <=> Echinenone + 2 Acceptor + 3 H2O (R05345, EC 1.14.99.63)
Echinenone + 2 Reduced ferredoxin + H+ + Oxygen <=> 3'-Hydroxyechinenone + 2 Oxidized ferredoxin + H2O (R07561, EC 1.14.15.24, 1.14.13.-)
Echinenone + 2 Reduced ferredoxin + H+ + Oxygen <=> 3-Hydroxyechinenone + 2 Oxidized ferredoxin + H2O (R07562, EC 1.14.15.24)
Echinenone + 2 Reduced acceptor + 2 Oxygen <=> Canthaxanthin + 2 Acceptor + 3 H2O (R07563, EC 1.14.99.63)
beta-Carotene <=> Echinenone (R12179)
Echinenone <=> Canthaxanthin (R12180)

[Pathways]
Carotenoid biosynthesis (map00906)
Metabolic pathways (map01100)
Biosynthesis of secondary metabolites (map01110)

[Modules]
Astaxanthin biosynthesis, beta-carotene => astaxanthin (M01044)

[Classification]
Lipids > PR  Prenol lipids > PR01 Isoprenoids > PR0107 C40 isoprenoids (tetraterpenes)

[Cross-references]
CAS: 432-68-8
PubChem: 10785
ChEBI: 4746
LIPIDMAPS: LMPR01070060
KNApSAcK: C00000925
PDB-CCD: ECH[PDBj]
J-GLOBAL: J11.386G
